Biotin biosynthesis in Microcystis aeruginosa (strain NIES-843 / IAM M-2473)

Class: Cofactor biosynthesis

Member: Putative 8-amino-7-oxononanoate synthase, gene bioF (MAE_40370), UniProt B0JQZ0, EC 2.3.1.47
  6-carboxyhexanoyl-[ACP] + L-alanine + H(+) = (8S)-8-amino-7-oxononanoate + holo-[ACP] + CO2 [RHEA:42288]
  Cofactors: pyridoxal 5'-phosphate

Sub-pathway: biotin from 7,8-diaminononanoate
Step 1 of 2: ATP-dependent dethiobiotin synthetase BioD, gene bioD (MAE_50720), UniProt B0JX07, EC 6.3.3.3
  (7R,8S)-7,8-diammoniononanoate + CO2 + ATP = (4R,5S)-dethiobiotin + ADP + phosphate + 3 H(+) [RHEA:15805]
  (7R,8S)-8-amino-7-(carboxyamino)nonanoate + ATP = (4R,5S)-dethiobiotin + ADP + phosphate + H(+) [RHEA:63684]
  Cofactors: Mg(2+)
  Location: Cytoplasm
  Function: Catalyzes a mechanistically unusual reaction, the ATP-dependent insertion of CO2 between the N7 and N8 nitrogen atoms of 7,8-diaminopelargonic acid (DAPA, also called 7,8-diammoniononanoate) to form a ureido ring (By similarity). This cyanobacterium does not encode bioA (which catalyzes the formation of the precursor for this reaction in the cannonical pathway), instead it encodes bioU, which replaces bioA and also performs the first half of the cannonical BioD reaction. Thus in this organism BioD has a different substrate (By similarity).
  Evidence for the pathway: by sequence model
Step 2 of 2: Biotin synthase, gene bioB (MAE_00170), UniProt B0JFP4, EC 2.8.1.6
  (4R,5S)-dethiobiotin + (sulfur carrier)-SH + 2 reduced [2Fe-2S]-[ferredoxin] + 2 S-adenosyl-L-methionine = (sulfur carrier)-H + biotin + 2 5'-deoxyadenosine + 2 L-methionine + 2 oxidized [2Fe-2S]-[ferredoxin] [RHEA:22060]
  Cofactors: [4Fe-4S] cluster, [2Fe-2S] cluster
  Function: Catalyzes the conversion of dethiobiotin (DTB) to biotin by the insertion of a sulfur atom into dethiobiotin via a radical-based mechanism.
  Evidence for the pathway: by sequence model
